RHEA:41636: a 1-O-(1Z-alkenyl)-sn-glycero-3-phosphate + H2O = 1-O-(1Z-alkenyl)-sn-glycerol + phosphate

Left side:
- a 1-O-(1Z-alkenyl)-sn-glycero-3-phosphate [1-(Z)-alk-1-enyl-sn-glycero-3-phosphate(2−)]: CHEBI:77283; formula C5H8O6PR, charge -2; SMILES */C=C\OC[C@@H](O)COP(=O)([O-])[O-]
- H2O [water]: CHEBI:15377; formula H2O, charge 0; SMILES O
Right side:
- 1-O-(1Z-alkenyl)-sn-glycerol [1-(Z)-alk-1-enyl-sn-glycerol]: CHEBI:77297; formula C5H9O3R, charge 0; SMILES */C=C\OC[C@@H](O)CO
- phosphate [hydrogenphosphate]: CHEBI:43474; formula HO4P, charge -2; SMILES O=P([O-])([O-])O
Reaction SMILES (left to right): */C=C\OC[C@@H](O)COP(=O)([O-])[O-].[H]O[H]>>*/C=C\OC[C@@H](O)CO.O=P([O-])([O-])O
Status: approved, chemically balanced.
Specific form of: 1-O-(alk-1-enyl)-sn-glycero-3-phosphate + H2O = 1-O-(alk-1-enyl)-sn-glycerol + phosphate (RHEA:39919)
